Category: Thrombospondin
Organism: Homo sapiens
Source: UniProt family, family

Members (7):
- COMP, SBSPON, SSPOP, THBS1, THBS2, THBS3, THBS4